Reaction: 3-(3-Hydroxy-Phenyl)Propionate Hydroxy Derivative Glucuronide (MNXM1091833) [side 1] = 3-(3-Hydroxy-Phenyl)Propionate Hydroxy Derivative Glucuronide (MNXM1091833) [side 2]
Mass and charge balanced. Transport between compartments.
Compounds:
- 3-(3-Hydroxy-Phenyl)Propionate Hydroxy Derivative Glucuronide (MNXM1091833; biggM:3hpppnohgluc)

The same reaction in each source database:
- BiGG: 3-(3-Hydroxy-Phenyl)Propionate Hydroxy Derivative Glucuronide [extracellular] = 3-(3-Hydroxy-Phenyl)Propionate Hydroxy Derivative Glucuronide [cytosol]
- BiGG: 3-(3-Hydroxy-Phenyl)Propionate Hydroxy Derivative Glucuronide [model boundary] = 3-(3-Hydroxy-Phenyl)Propionate Hydroxy Derivative Glucuronide [extracellular]

Names: Transport of 3- (3-Hydroxy-Phenyl)Propionate Hydroxy Derivative Glucuronide into Urine; Exchange of 3- (3-Hydroxy-Phenyl)Propionate Hydroxy Derivative Glucuronide

Source identifiers: BiGG 3HPPNOHGLUCte, BiGG EX_3hpppnohgluc_e
MetaNetX MNXR156356
